MicroRNAs and Long Non-Coding RNAs in Sarcopenia
Role of MicroRNAs and Long Non-Coding RNAs in Sarcopenia. Jihui Lee, et al. Cells. 2022 Jan;11(2):187. PMC8773898, F2

Non-coding RNA-mediated signaling pathways in sarcopenia. The TGF-β/BMP signaling pathway is mediated by miR-431, miR-23a, and lncChronos. miR-29, miR-143-3p, and lncIRS1 are involved in the IGF-1 signaling pathway. LncMAR1, lncMGFP, and lncDLEU2 are involved the MRF-related signaling pathway. Arrow indicates activation of expression; lines with a perpendicular line at the end indicate inhibition of expression.

Automatic matches of the figure's words to Homo sapiens gene names (unchecked): MEF2C, MYOG, MYF5, IGFBP5, IRS1
